N-(1-methyl-5-indolyl)-N'-(3-methyl-5-isothiazolyl)urea
Rattus norvegicus, Comparative Toxicogenomics Database, MeSH C092756

N-(1-methyl-5-indolyl)-N'-(3-methyl-5-isothiazolyl)urea results in decreased expression of protein:
- Htr2b (PMID 20374255)

Interactions in context:
- N-(1-methyl-5-indolyl)-N'-(3-methyl-5-isothiazolyl)urea inhibits the reaction [Norepinephrine results in increased expression of BAX protein] (PMID 20374255)
- N-(1-methyl-5-indolyl)-N'-(3-methyl-5-isothiazolyl)urea inhibits the reaction [Norepinephrine results in decreased expression of BCL2 protein] (PMID 20374255)
- N-(1-methyl-5-indolyl)-N'-(3-methyl-5-isothiazolyl)urea inhibits the reaction [Norepinephrine results in increased expression of CASP3 protein] (PMID 20374255)
- N-(1-methyl-5-indolyl)-N'-(3-methyl-5-isothiazolyl)urea inhibits the reaction [Norepinephrine results in increased expression of HTR2B protein] (PMID 20374255)
